PARK7 (Parkinson disease (autosomal recessive, early onset) 7)
Signalling relations curated in SPIKE. Organism: Homo sapiens.

Downstream: PARK7 activates (+) HTRA2 by phosphorylation. Found in D.Melanogaster [Tain 2009, PMID 19282869]
Interacts with: UBE2I (Y2H) [PMID 17145710]; PIAS2 (IP) [PMID 16189514]; DAXX (Y2H) [PMID 17145710]